Automatic matches of the figure's words to Homo sapiens gene names (unchecked): TF, NCOA4, FES

Caption: Iron metabolic pathway in the regulation of ferroptosis. Transferrin-bound ferric iron (Fe³⁺) is imported into cells via Transferrin receptor 1 (TFRC)-mediated endocytosis. Within endosomes, Fe³⁺ is reduced to ferrous iron (Fe²⁺) and released into the cytoplasm by Divalent metal transporter 1 (DMT1), contributing to the labile iron pool (LIP). Excess Fe²⁺ is sequestered by Ferritin (composed of FTH1 and FTL subunits) in an inert ferric form. Iron export is mediated by Ferroportin (FPN). Ferritinophagy, a selective autophagy process mediated by Nuclear receptor coactivator 4 (NCOA4), delivers ferritin to lysosomes for degradation, releasing Fe²⁺ back into the LIP. Elevated LIP participates in the Fenton reaction (Fe²⁺ + H₂O₂ → Fe³⁺ + •OH + OH⁻), generating hydroxyl radicals that drive lipid peroxidation. Mitochondria import Fe²⁺ via Mitoferrin-1 (MFRN1) and Mitoferrin-2 (MFRN2) for heme and iron–sulfur cluster biosynthesis, but excessive mitochondrial iron promotes reactive oxygen species (ROS) production through the electron transport chain, further sensitizing cells to ferroptosis
Paper: Interplay between natural killer cells and ferroptosis: novel insights in tumor immunity and therapeutic potential. Jing Sun, et al. Cell Commun Signal. 2026;24(NA). PMC12947366, F2
Pathway figure: Iron metabolic pathway in the regulation of ferroptosis
